SNRNP40
Organism: Homo sapiens
Identifier: Q96DI7
Protein name: U5 small nuclear ribonucleoprotein 40 kDa protein

Regulation collected from pathway and interaction resources:
DDR1 (Epithelial discoidin domain-containing receptor 1) acts on SNRNP40 [HPRD, PhosphoPoint, SPIKE; PMID 16169070]
Binding partners, no direction known: ACP5 [HPRD, SPIKE; PMID 16169070]; CD2BP2 [HINT, IntAct, SPIKE; PMID 17353931, 33961781, 35271311, 17145710]; DDX23 [HINT, IntAct, SPIKE; PMID 33961781, 35271311, 9774689, 17145710]; EFTUD2 [HINT, IntAct, Lit-BM-17, SPIKE; PMID 16723661, 17353931, 33961781, 35271311, 9774689, 26186194, 17145710]; PRPF6 [HINT, IntAct, SPIKE; PMID 10788320, 17353931, 33961781, 35271311, 17145710]; PRPF8 [HINT, IntAct, Lit-BM-17, SPIKE; PMID 16723661, 17353931, 26912367, 28076346, 28502770, 29301961, 29360106, 29361316, 30705154, 30728453, 30975767, 33007253, 33509932, 33961781, 35271311, 35705093, 36867703, 38467876, 38658629, 9774689, 26186194, 17145710]; SF3B1 [HINT, SPIKE; PMID 17353931, 35271311, 17145710]; SNRNP200 [HINT, IntAct, Lit-BM-17, SPIKE; PMID 16723661, 17353931, 33961781, 35271311, 9774689, 26186194, 17145710]; SNRPB2 [HINT, SPIKE; PMID 17353931, 35271311, 17145710]

Intercellular roles and location: intracellular